MNXR203205: reaction in the MetaNetX namespace

Reaction: CO2 (MNXM13) + resorcinol (MNXM4101) = H(+) (MNXM1) + 2,4-dihydroxybenzoate (MNXM734541)
Mass and charge balanced.
Compounds:
- CO2 (MNXM13; chebi:16526), CO2, charge 0, SMILES O=C=O
- resorcinol (MNXM4101; chebi:27810), C6H6O2, charge 0, SMILES OC1=CC=CC(O)=C1
- H(+) (MNXM1; mnx:PROTON), H, charge 1, SMILES [H+]
- 2,4-dihydroxybenzoate (MNXM734541; chebi:231556), C7H5O4, charge -1, SMILES O=C([O-])C1=C(O)C=C(O)C=C1

The same reaction in each source database:
- Rhea 80575: 2,4-dihydroxybenzoate + H(+) = resorcinol + CO2
